(R,R)-Butane-2,3-diol
KEGG compound C03044
Also called: (R,R)-2,3-Butanediol; (R,R)-2,3-Butylene glycol

[Properties]
* Formula: C4H10O2
* Exact mass: 90.0681
* Mol weight: 90.12

[Reactions]
* (R,R)-Butane-2,3-diol + NAD+ <=> (R)-Acetoin + NADH + H+ (R02946, EC 1.1.1.4)

[Pathways]
* Butanoate metabolism (map00650)
* Biosynthesis of secondary metabolites (map01110)

[Cross-references]
* CAS: 24347-58-8
* PubChem: 5947
* ChEBI: 16982
* PDB-CCD: BU3[PDBj]
* J-GLOBAL: J9.308D
